Organism: Homo sapiens
Source: HPA subcellular, additional location

Members (2):
1. CSPP1, PTAFR

Category: Nucleoplasm;Primary cilium;Vesicles